Ortholog: Orthobunyavirus nucleoprotein
KEGG ortholog K25346
Symbol: N

[Pathways]
* Viral replication (map03240)
* Virion - Lassa virus and SFTS virus (map03273)

[Functional classification]
* KEGG Orthology (KO) > Brite Hierarchies > Viral protein families > Viral proteins
* Viral proteins > -ssRNA viruses > Orthobunyavirus

[References]
* Bennett RS et al. Genome sequence analysis of La Crosse virus and in vitro and in vivo phenotypes. Virol J 4:41 (2007) PMID:17488515
